Candidate Homo sapiens genes, from OCR of the figure and alias matching: FIG4, DGKA, CCL3, CCL4, CCL5, CREM, TIGIT, LAG3, ITGAM, CXCR4, SMAD3, SMAD2, EOMES, JUN, TOX2, IRF8, KLF2, MYC, ASCL2, BATF, IRF4, SH2D1B, MEF2C, IFNG, PRF1

Caption: Summary of the transcriptional mechanisms driving NK dysfunctions in TME. Schematic illustration of the distinct molecular mechanisms that characterize dysfunctional NKs in the TME. Different TFs drive NK cells into an anergic state (left) or an exhaustion phenotype (right). In anergic NKs, the best-known mechanism relies on EGR2 control of DGKα expression [74]. This kinase is responsible for diacylglycerol (DAG) phosphorylation into phosphatidic acid (PA), thus inhibiting the DAG-mediated Ras-Raf-MEK-ERK signaling pathway. scRNA-seq analyses provided a comprehensive transcriptional profile of exhausted NKs, shedding light on the up- or downregulated TFs [88, 91]. Created with Biorender.com
Paper: Transcriptional networks weaving natural killer anti-tumor immune response. Anna Rita Redavid, et al. Mol Cancer. 2026;25(NA). PMC13088450, F4
Pathway figure: The transcriptional mechanisms driving NK dysfunctions in TME
